Organism: Homo sapiens
Source: Surfaceome, functional category of intercellular communication
Parent category: transporter

Members (1):
- SLC33A1

Category: slc33